GDP-L-fucose + 3'-isoLM1 <=> GDP + Fuc-3'-isoLM1
KEGG reaction R06165

[Equation]
GDP-L-fucose + 3'-isoLM1 <=> GDP + Fuc-3'-isoLM1

[Pathways]
Glycosphingolipid biosynthesis - lacto and neolacto series (map00601)
Metabolic pathways (map01100)

[Enzymes]
3-galactosyl-N-acetylglucosaminide 4-alpha-L-fucosyltransferase (EC 2.4.1.65)

[Orthologs]
galactoside 3(4)-fucosyltransferase 3 (FUT3, K00716): human FUT3

[Comment]
FUT3
